Reaction: H2O + Cytidine monophosphate-adenine <-> Adenosine + Cytidine 3'-phosphate (SABIO-RK)

Balaenoptera physalus: pancreatic ribonuclease (EC 4.6.1.18). Source: A comparative study of several pancreatic ribonucleases: cleavage of dinucleoside phosphates and nucleoside cyclic phosphates (PMID 5724562).
  Cytidine monophosphate-adenine + H2O => Adenosine + Cytidine 3'-phosphate; tissue pancreas; rate law Michaelis-Menten; pH 7; concentration(Cytidine monophosphate-adenine) 0.0004 to 0.002 M, Km(Cytidine monophosphate-adenine) 0.00113 M, Vmax 7117 mol/s
  Cytidine monophosphate-adenine + H2O => Adenosine + Cytidine 3'-phosphate; tissue pancreas; rate law Michaelis-Menten; pH 7; Km(Cytidine monophosphate-adenine) 0.0011 M, Vmax 5900 mol/s, concentration(Cytidine monophosphate-adenine) 0.0004 to 0.002 M
Bos taurus: pancreatic ribonuclease (EC 4.6.1.18), RNASE1 (P61823). Source: A comparative study of several pancreatic ribonucleases: cleavage of dinucleoside phosphates and nucleoside cyclic phosphates (PMID 5724562).
  Cytidine monophosphate-adenine + H2O => Cytidine 3'-phosphate + Adenosine; tissue pancreas; rate law Michaelis-Menten; pH 7; Vmax 2083 mol/s, Km(Cytidine monophosphate-adenine) 0.00059 M, concentration(Cytidine monophosphate-adenine) 0.0004 to 0.002 M
Equus caballus: pancreatic ribonuclease (EC 4.6.1.18), RNASE1 (P00674). Source: A comparative study of several pancreatic ribonucleases: cleavage of dinucleoside phosphates and nucleoside cyclic phosphates (PMID 5724562).
  Cytidine monophosphate-adenine + H2O => Cytidine 3'-phosphate + Adenosine; tissue pancreas; rate law Michaelis-Menten; pH 7; Vmax 1033 mol/s, Km(Cytidine monophosphate-adenine) 0.00059 M, concentration(Cytidine monophosphate-adenine) 0.0004 to 0.002 M
  H2O + Cytidine monophosphate-adenine => Cytidine 3'-phosphate + Adenosine; tissue pancreas; rate law Michaelis-Menten; pH 7; Vmax 808.3 mol/s, concentration(Cytidine monophosphate-adenine) 0.0004 to 0.002 M, Km(Cytidine monophosphate-adenine) 0.00042 M
Sus scrofa: pancreatic ribonuclease (EC 4.6.1.18), RNASE1 (P00671). Source: A comparative study of several pancreatic ribonucleases: cleavage of dinucleoside phosphates and nucleoside cyclic phosphates (PMID 5724562).
  Cytidine monophosphate-adenine + H2O => Cytidine 3'-phosphate + Adenosine; tissue pancreas; rate law Michaelis-Menten; pH 7; concentration(Cytidine monophosphate-adenine) 0.0004 to 0.002 M, Vmax 1950 mol/s, Km(Cytidine monophosphate-adenine) 0.00059 M